Zswim2 (MGI:MGI:1919111)
GO-CAM causal activity model. Organism: Mus musculus.

Annotated activities:
- Zswim2 acts causally upstream of or within positive regulation of extrinsic apoptotic signaling pathway via death domain receptors [PMID 16522193]
- Zswim2 has ubiquitin protein ligase activity; input Zswim2 [PMID 16522193]
Other statements:
- Zswim2 has no recorded location [GO_REF:0000015]